Target: IFI30
Organism: Homo sapiens
Identifier: P13284
Protein name: Gamma-interferon-inducible lysosomal thiol reductase

Regulation collected from pathway and interaction resources:
1. STAT1 (Signal transducer and activator of transcription 1-alpha/beta) represses transcription of IFI30 [ExTRI, NTNU.Curated, PAZAR, DoRothEA confidence D; PMID 21039465]

Intercellular roles and location: ecm, intracellular, secreted